Pathway figure: Pathway where efferocytosis-induced lactate (EIL) promotes EIMP, supports tissue repair and reduces inflammation
Paper: Advancements in macrophage research for cardiovascular disease. Meiling Cao, et al. Front Physiol. 2025;16(NA). PMC12391810, F5
Automatic matches of the figure's words to Homo sapiens gene names (unchecked): SLC16A1, GPR132, SIRT1, MYC

Caption: The pathway where efferocytosis-induced lactate (EIL) promotes EIMP, supports tissue repair and reduces inflammation. Efferocytosis-induced glycolysis stimulates the secretion of lactate, which activates the cell surface receptor GPR132. GPR132 then transduces signals through the PKA-AMPK-NAD + pathway. This pathway deacetylates Myc proteins, enhancing their stability. Consequently, this cascade promotes EIMP, facilitating tissue repair and reducing inflammation
